Organism: Homo sapiens
Specific function: Component of the NALCN sodium channel complex, a cation channel activated either by neuropeptides substance P or neurotensin that controls neuronal excitability.

Associated metabolites:
Neurotensin

Gene Ontology:
Biological process: ion transmembrane transport
Cellular component: integral to membrane; plasma membrane

References:
PMID 14702039, PMID 12508121, PMID 10718198

Protein: Protein unc-79 homolog (gene UNC79, UniProt Q9P2D8, HMDBP13987)